2-Arachidonoylglycerol (cpd09673) in ModelSEED biochemistry

formula C23H38O4, charge 0, mass 378.0; SMILES CCCCC/C=C\C/C=C\C/C=C\C/C=C\CCCC(=O)OC(CO)CO; InChIKey RCRCTBLIHCHWDZ-DOFZRALJSA-N

Synonyms: 1,3-dihydroxypropan-2-yl (5Z,8Z,11Z,14Z)-icosa-5,8,11,14-tetraenoate; 2-(5Z,8Z,11Z,14Z-eicosatetraenoyl)-glycerol; 2-AG; 2-Ara-Gl; 2-Arachidonoyl-glycerol; 2-Arachidonoyl-sn-glycerol; 2-Arachidonyl-glycerol; 2-arachidonoyl-glycerol

KEGG C13856; MetaCyc CPD-12600; ChEBI 52392

Formed in:
- H2O + 1-octadecanoyl-2-(5Z,8Z,11Z,14Z-eicosatetraenoyl)-sn-glycerol => H+ + ocdca + 2-Arachidonoylglycerol (rxn50823)
- H2O + 1-(9Z-octadecenoyl)-2-(5Z,8Z,11Z,14Z-eicosatetraenoyl)-sn-glycerol => H+ + Oleate + 2-Arachidonoylglycerol (rxn50825)
- H2O + an 1-acyl-2-arachidonoyl-sn-glycerol <=> 2-Arachidonoylglycerol + Fatty-Acids (rxn60010)
- H2O + 2-arachidonoyl-sn-glycero-3-phospho-D-myo-inositol 4,5-bisphosphate => H+ + Ins(1,4,5)P3 + 2-Arachidonoylglycerol (rxn60167)
- H2O + 2-(5Z,8Z,11Z,14Z-eicosatetraenoyl)-sn-glycero-3-phosphate => Phosphate + 2-Arachidonoylglycerol (rxn60474)
Consumed in:
- H2O + 2-Arachidonoylglycerol => H+ + Glycerol + Arachidonate (rxn44847)
- ATP + 2-Arachidonoylglycerol <=> ADP + H+ + 2-(5Z,8Z,11Z,14Z-eicosatetraenoyl)-sn-glycero-3-phosphate (rxn51704)
- 2 O2 + 2-Arachidonoylglycerol => 2-glyceryl-prostaglandin G2 (rxn52054)
- O2 + 2-Arachidonoylglycerol => 2-[15(S)-hydroperoxy-(5Z,8Z,11Z,13E)-eicosatetraenoyl]-glycerol (rxn53476)
- O2 + 2-Arachidonoylglycerol => 2-[12-hydroperoxy-(5Z,8Z,10E,14Z)-eicosatetraenoyl]-glycerol (rxn55423)